Caption: Visualization of AGEs-RAGE molecular docking; (A) Argypirimidine-RAGE; (B) Pentosidine-RAGE; (C) Pyrralline-RAGE; (D) Imidazole-RAGE. AGEs are shown in dark blue color. RAGE is shown in light blue color.
Paper: An in Silico Approach Reveals the Potential Function of Cyanidin-3-o-glucoside of Red Rice in Inhibiting the Advanced Glycation End Products (AGES)-Receptor (RAGE) Signaling Pathway. Ayu Tri Agustin, et al. Acta Inform Med. 2020 Sep;28(3):170-179. PMC7780823, F1
Pathway figure: Visualization of AGEs-RAGE molecular docking; (A) Argypirimidine-RAGE; (B) Pentosidine-RAGE; (C) Pyrralline-RAGE; (D) Imidazole-RAGE
